iG2583_1286: Tyrosine, Tryptophan, and Phenylalanine Metabolism
Organism: Escherichia coli O55:H7 str. CB9615
23 reactions and 24 genes.

- D-Erythrose 4-phosphate + H2O + Phosphoenolpyruvate => 2-Dehydro-3-deoxy-D-arabino-heptonate 7-phosphate + Phosphate in the cytosol. 3-deoxy-D-arabino-heptulosonate 7-phosphate synthetase (EC 2.5.1.54), encoded by aroF [G2583_3183] or aroG [G2583_0920] or aroH [G2583_2101]. Rhea 14718, 14719; KEGG R01826; MetaNetX MNXR97218.
- 2-Dehydro-3-deoxy-D-arabino-heptonate 7-phosphate => 3-Dehydroquinate + Phosphate in the cytosol. 3-dehydroquinate synthase (EC 4.2.3.4), encoded by aroB [G2583_4086]. Rhea 21968, 21970; KEGG R03083; MetaNetX MNXR97447.
- 3-Dehydroquinate => 3-Dehydroshikimate + H2O in the cytosol. 3-dehydroquinate dehydratase, irreversible (EC 4.2.1.10), encoded by aroD [G2583_2090]. Rhea 21099, 21097; KEGG R03084; MetaNetX MNXR97449.
- 3-Dehydroshikimate + H+ + NADPH <=> NADP+ + Shikimate in the cytosol. Shikimate dehydrogenase (EC 1.1.1.25, 1.1.1.282), encoded by ydiB [G2583_2089] or aroE [G2583_4000]. Rhea 17739, 17738; KEGG R02413; MetaNetX MNXR104378.
- ATP + Shikimate => ADP + H+ + Shikimate 5-phosphate in the cytosol. Shikimate kinase (EC 2.7.1.71), encoded by aroK [G2583_4087] or aroL [G2583_0496]. Rhea 13121, 13122; KEGG R02412; MetaNetX MNXR104379.
- Phosphoenolpyruvate + Shikimate 5-phosphate <=> 5-O-(1-Carboxyvinyl)-3-phosphoshikimate + Phosphate in the cytosol. 3-phosphoshikimate 1-carboxyvinyltransferase (EC 2.5.1.19), encoded by aroA [G2583_1143]. Rhea 21259, 21257; KEGG R03460; MetaNetX MNXR103226.
- 5-O-(1-Carboxyvinyl)-3-phosphoshikimate => Chorismate + Phosphate in the cytosol. Chorismate synthase (EC 4.2.3.5), encoded by aroC [G2583_2866]. Rhea 21020, 21023; KEGG R01714; MetaNetX MNXR96709.
- Chorismate + L-Glutamine => Anthranilate + L-Glutamate + H+ + Pyruvate in the cytosol. Anthranilate synthase (EC 4.1.3.27), encoded by trpD [G2583_1602] and trpE [G2583_1603]. Rhea 21734, 21733; KEGG R00986; MetaNetX MNXR95843.
- Acetyl-CoA + Anthranilate => N-Acetylanthranilate + CoA in the cytosol. Acetyl-CoA:anthranilate acetyltransferase, encoded by nhoA [G2583_1825]. Rhea 28551, 28550; MetaNetX MNXR95213.
- Anthranilate + 5-Phospho-alpha-D-ribose 1-diphosphate => Diphosphate + N-(5-Phospho-D-ribosyl)anthranilate in the cytosol. Anthranilate phosphoribosyltransferase (EC 2.4.2.18), encoded by trpD [G2583_1602]. Rhea 11771, 11770; KEGG R01073; MetaNetX MNXR95842.
- N-(5-Phospho-D-ribosyl)anthranilate => 1-(2-Carboxyphenylamino)-1-deoxy-D-ribulose 5-phosphate in the cytosol. Phosphoribosylanthranilate isomerase (irreversible) (EC 5.3.1.24), encoded by trpC [G2583_1601]. Rhea 21543, 21542; KEGG R03509; MetaNetX MNXR103156.
- 1-(2-Carboxyphenylamino)-1-deoxy-D-ribulose 5-phosphate + H+ => C'-(3-Indolyl)-glycerol 3-phosphate + CO2 + H2O in the cytosol. Indole-3-glycerol-phosphate synthase (EC 4.1.1.48), encoded by trpC [G2583_1601]. Rhea 23476, 23479; KEGG R03508; MetaNetX MNXR100814.
- C'-(3-Indolyl)-glycerol 3-phosphate + L-Serine => Glyceraldehyde 3-phosphate + H2O + L-Tryptophan in the cytosol. Tryptophan synthase (indoleglycerol phosphate) (EC 4.2.1.20), encoded by trpA [G2583_1599] and trpB [G2583_1600]. Rhea 10535, 10533; KEGG R02722; MetaNetX MNXR104343.
- H2O + L-Tryptophan <=> Indole + Ammonium + Pyruvate in the cytosol. Tryptophanase (L-tryptophan) (EC 4.1.99.1), encoded by tnaA [G2583_4499]. Rhea 19556, 19553; KEGG R00673; MetaNetX MNXR104941.
- Indole + L-Serine => H2O + L-Tryptophan in the cytosol. Tryptophan synthase (indole) (EC 4.2.1.122, 4.2.1.20), encoded by trpA [G2583_1599] and trpB [G2583_1600]. Rhea 26436, 26435; KEGG R00674; MetaNetX MNXR104946.
- C'-(3-Indolyl)-glycerol 3-phosphate => Glyceraldehyde 3-phosphate + Indole in the cytosol. Tryptophan synthase (indoleglycerol phosphate) (EC 4.1.2.8, 4.2.1.20), encoded by trpA [G2583_1599] and trpB [G2583_1600]. Rhea 14082, 14081; KEGG R02340; MetaNetX MNXR99889.
- 2-Oxoglutarate + L-Phenylalanine <=> L-Glutamate + Phenylpyruvate in the cytosol. Phenylalanine transaminase (EC 2.6.1.57, 2.6.1.5, 2.6.1.9, 2.6.1.1), encoded by tyrB [G2583_4878] or aspC [G2583_1163] or ilvE [G2583_4564]. Rhea 25153, 25155; KEGG R00694; MetaNetX MNXR126234.
- 2-Oxoglutarate + L-Tyrosine <=> 3-(4-Hydroxyphenyl)pyruvate + L-Glutamate in the cytosol. Tyrosine transaminase (EC 2.6.1.57, 2.6.1.5, 2.6.1.9, 2.6.1.1), encoded by tyrB [G2583_4878] or aspC [G2583_1163]. Rhea 15094, 15096; KEGG R00734; MetaNetX MNXR105000.
- Chorismate => Prephenate in the cytosol. Chorismate mutase (EC 5.4.99.5), encoded by pheA [G2583_3181] or tyrA [G2583_3182]. Rhea 13897, 13899; KEGG R01715; MetaNetX MNXR96708.
- NAD+ + Prephenate => 3-(4-Hydroxyphenyl)pyruvate + CO2 + NADH in the cytosol. Prephenate dehydrogenase (EC 1.3.1.12), encoded by tyrA [G2583_3182]. Rhea 13872, 13870; KEGG R01728; MetaNetX MNXR103121.
- H+ + Prephenate => CO2 + H2O + Phenylpyruvate in the cytosol. Prephenate dehydratase (EC 4.2.1.91, 4.2.1.51), encoded by pheA [G2583_3181]. Rhea 21648, 21649; KEGG R01373; MetaNetX MNXR126086.
- NAD+ + Quinate <=> 3-Dehydroquinate + 2 H+ + NADH in the cytosol. Quinate dehydrogenase (EC 1.1.1.24, 1.1.1.282), encoded by ydiB [G2583_2089]. Rhea 22365, 22367; KEGG R01872; MetaNetX MNXR103398.
- H2O + Phosphotyrosine => Phosphate + L-Tyrosine in the periplasm. Phospho-L-tyrosine phosphatase (periplasmic), encoded by aphA [G2583_4880]. Rhea 30866, 30863; MetaNetX MNXR104998.

Genes: nhoA, trpD, trpE, pheA, tyrA, aroC, aroB, aroD, aroF, aroG, aroH, trpC, tyrB, aspC, ilvE, aroA, ydiB, aroE, aroK, aroL, tnaA, trpA, trpB, aphA